S-adenosyl-L-methionine biosynthesis in Vibrio campbellii (strain ATCC BAA-1116)

Class: Amino-acid biosynthesis

Sub-pathway: S-adenosyl-L-methionine from L-methionine
Step 1 of 1: S-adenosylmethionine synthase, gene metK (VIBHAR_03568), UniProt A7MTQ7, EC 2.5.1.6
  L-methionine + ATP + H2O = S-adenosyl-L-methionine + phosphate + diphosphate [RHEA:21080]
  Cofactors: Mg(2+), K(+)
  Location: Cytoplasm
  Evidence for the pathway: by sequence model
